MNXR140250: RXN-12189.c

Reaction: S-adenosyl-L-homocysteine + methyl thiocyanate = thiocyanate + S-adenosyl-L-methionine
Mass and charge balanced.
Compounds:
- S-adenosyl-L-homocysteine (MNXM1102167; chebi:57856), C14H20N6O5S, charge 0, SMILES NC1=NC=NC2=C1N=CN2[C@@H]1O[C@H](CSCC[C@H]([NH3+])C(=O)[O-])[C@@H](O)[C@H]1O
- methyl thiocyanate (MNXM6330; chebi:61112), C2H3NS, charge 0, SMILES CSC#N
- thiocyanate (MNXM1363636; chebi:18022), CNS, charge -1, SMILES N#C[S-]
- S-adenosyl-L-methionine (MNXM1363767; chebi:59789), C15H23N6O5S, charge 1, SMILES C[S+](CC[C@H]([NH3+])C(=O)[O-])C[C@H]1O[C@@H](N2C=NC3=C2N=CN=C3N)[C@H](O)[C@@H]1O
EC numbers: 2.1.1; 2.1.1.-; 2.1.1.n4 (thiocyanate methyltransferase)

The same reaction in each source database:
- MetaCyc RXN-12189: S-adenosyl-L-methionine + thiocyanate => methyl thiocyanate + S-adenosyl-L-homocysteine
- Rhea 28014: thiocyanate + S-adenosyl-L-methionine = methyl thiocyanate + S-adenosyl-L-homocysteine
- ModelSEED rxn22514 (RXN-12189.c): S-Adenosyl-L-methionine + Thiocyanate = S-Adenosyl-homocysteine + methyl thiocyanate
